MNXR202371: reaction in the MetaNetX namespace

Reaction: beta-alanine + L-arginine = 3-guanidinopropanoate + L-ornithine
Mass and charge balanced.

The same reaction in each source database:
- Rhea 75943: beta-alanine + L-arginine = 3-guanidinopropanoate + L-ornithine
